MNXR157435: Ferric dicitrate chelation

Reaction: 2 citrate (MNXM1107752) + Fe(3+) (MNXM1370984) = Fe(III)dicitrate (MNXM1107801)
Not balanced or not checked.
Compounds:
- citrate (MNXM1107752; chebi:16947), C6H5O7, charge -3, SMILES O=C([O-])CC(O)(CC(=O)[O-])C(=O)[O-]
- Fe(3+) (MNXM1370984; chebi:29034), Fe, charge 3, SMILES [Fe+3]
- Fe(III)dicitrate (MNXM1107801; biggM:fe3dcit), C12H22FeO14, charge 0, SMILES OC1CC2(O)CC(O)O[Fe]34(O1)(OC(O)CC(O)(CC(O)O3)C(O)O4)OC2O

The same reaction in each source database:
- BiGG FE3DCITCH (Ferric dicitrate chelation): Fe(III)dicitrate = 2 Citrate + Iron (Fe3+)
- BiGG FE3DCITexs (Dicitrate Fe(III) binding (spontaneous)): Fe(III)dicitrate = 2 Citrate + Iron (Fe3+)
